Category: Co-activation;DNA-Binding: sequence-specific;TF Binding: TF co-factor binding;TF Gene Candidate
Organism: Homo sapiens
Source: Lambert2018, tfcat annot

Members (2):
RFX5, SCX